Reaction: Adenylyl-3',5'-cytidine <-> Cytosine + Adenosine 3'-phosphate (SABIO-RK)
MetaNetX Reaction: MNXR133501

Aspergillus oryzae: ribonuclease T1 (EC 3.1.27.3), rntA (P00651). Source: RNase T1 variant RV cleaves single-stranded RNA after purines due to specific recognition by the Asn46 side chain amide (PMID 15005620).
  - Adenylyl-3',5'-cytidine => Cytosine + Adenosine 3'-phosphate
  values for mutant RV, pH 6.0, 25.0 °C: Km(Adenylyl-3',5'-cytidine) 0.000803 M, kcat(Adenylyl-3',5'-cytidine) 0.2667 s^-1, kcat/Km(Adenylyl-3',5'-cytidine) 332.1 M^-1 s^-1